Pathway: NAD(+) biosynthesis
Organism: Thermoplasma acidophilum (strain ATCC 25905 / DSM 1728 / JCM 9062 / NBRC 15155 / AMRC-C165)

Class: Cofactor biosynthesis

Sub-pathway: NAD(+) from deamido-NAD(+) (ammonia route)
Step 1 of 1: NH(3)-dependent NAD(+) synthetase, gene nadE (Ta0899), UniProt Q9HJR8, EC 6.3.1.5
  deamido-NAD(+) + NH4(+) + ATP = AMP + diphosphate + NAD(+) + H(+) [RHEA:21188]
  Evidence for the pathway: by sequence model

Sub-pathway: NAD(+) from nicotinamide D-ribonucleotide
Step 1 of 1: Nicotinamide-nucleotide adenylyltransferase, gene Ta0774, UniProt Q9HK34, EC 2.7.7.1
  beta-nicotinamide D-ribonucleotide + ATP + H(+) = diphosphate + NAD(+) [RHEA:21360]
  Location: Cytoplasm
  Evidence for the pathway: by sequence model

Sub-pathway: nicotinate D-ribonucleotide from nicotinate
Step 1 of 1: Putative nicotinate phosphoribosyltransferase, gene Ta1145, UniProt Q9HJ28, EC 6.3.4.21
  5-phospho-alpha-D-ribose 1-diphosphate + nicotinate + ATP + H2O = nicotinate beta-D-ribonucleotide + ADP + phosphate + diphosphate [RHEA:36163]
  Function: Catalyzes the synthesis of beta-nicotinate D-ribonucleotide from nicotinate and 5-phospho-D-ribose 1-phosphate at the expense of ATP.
  Evidence for the pathway: by similarity
